Ligand: [3H]M-MPEP
Type: synthetic organic

Targets:
1. mGlu5 receptor [GRM5] (allosteric modulator, negative; pIC50 8.3; human; PMID 12920211)
2. mGlu5 receptor [GRM5] (allosteric modulator, negative; pIC50 8.4; human; PMID 11814808)